Pathway: UDP-N-acetyl-alpha-D-glucosamine biosynthesis
Organism: Rhizobium rhizogenes (strain K84 / ATCC BAA-868) (Agrobacterium radiobacter)

Class: Nucleotide-sugar biosynthesis

Sub-pathway: N-acetyl-alpha-D-glucosamine 1-phosphate from alpha-D-glucosamine 6-phosphate (route II)
Step 2 of 2: Bifunctional protein GlmU, gene glmU (Arad_2356), UniProt B9JF80, EC 2.7.7.23, 2.3.1.157
  alpha-D-glucosamine 1-phosphate + acetyl-CoA = N-acetyl-alpha-D-glucosamine 1-phosphate + CoA + H(+) [RHEA:13725]
  N-acetyl-alpha-D-glucosamine 1-phosphate + UTP + H(+) = UDP-N-acetyl-alpha-D-glucosamine + diphosphate [RHEA:13509]
  Cofactors: Mg(2+)
  Location: Cytoplasm
  Evidence for the pathway: by sequence model

Sub-pathway: UDP-N-acetyl-alpha-D-glucosamine from N-acetyl-alpha-D-glucosamine 1-phosphate
Step 1 of 1: Bifunctional protein GlmU, gene glmU (Arad_2356), UniProt B9JF80, EC 2.7.7.23, 2.3.1.157
  alpha-D-glucosamine 1-phosphate + acetyl-CoA = N-acetyl-alpha-D-glucosamine 1-phosphate + CoA + H(+) [RHEA:13725]
  N-acetyl-alpha-D-glucosamine 1-phosphate + UTP + H(+) = UDP-N-acetyl-alpha-D-glucosamine + diphosphate [RHEA:13509]
  Cofactors: Mg(2+)
  Location: Cytoplasm
  Evidence for the pathway: by sequence model
